MNXR111159: spheroidene monooxygenase

Reaction: 4 a reduced ferredoxin [iron-sulfur] cluster (MNXM169) + 4 H(+) (MNXM1) + Hydroxyspheroidene (MNXM727855) + 2 O2 (MNXM735438) = 4 an oxidized ferredoxin [iron-sulfur] cluster (MNXM178) + Hydroxyspheroidenone (MNXM7442) + 3 H2O (WATER)
Mass and charge balanced.
Compounds:
- a reduced ferredoxin [iron-sulfur] cluster (MNXM169; metacycM:Reduced-ferredoxins), Fe2S2*8, charge 1, SMILES [*][*][Fe+2]1([*][*])[S-2][Fe+3]([*][*])([*][*])[S-2]1
- H(+) (MNXM1; mnx:PROTON), H, charge 1, SMILES [H+]
- Hydroxyspheroidene (MNXM727855; chebi:80162), C41H62O2, charge 0, SMILES COC(C)(C)C/C=C/C(C)=C/C=C/C(C)=C/C=C/C(C)=C/C=C/C=C(C)/C=C/C=C(\C)CC/C=C(\C)CCCC(C)(C)O
- O2 (MNXM735438; chebi:15379), O2, charge 0, SMILES O=O
- an oxidized ferredoxin [iron-sulfur] cluster (MNXM178; metacycM:Oxidized-ferredoxins), Fe2S2*8, charge 2, SMILES [*][*][Fe+3]1([*][*])[S-2][Fe+3]([*][*])([*][*])[S-2]1
- Hydroxyspheroidenone (MNXM7442; chebi:80164), C41H60O3, charge 0, SMILES COC(C)(C)C(=O)/C=C/C(C)=C/C=C/C(C)=C/C=C/C(C)=C/C=C/C=C(C)/C=C/C=C(\C)CC/C=C(\C)CCCC(C)(C)O
- H2O (WATER; mnx:WATER), H2O, charge 0, SMILES [H]O[H]
EC numbers: 1.14.15.9 (spheroidene monooxygenase)

The same reaction in each source database:
- KEGG R07538: Hydroxyspheroidene + 2 Oxygen + 4 Reduced ferredoxin + 4 H+ <=> Hydroxyspheroidenone + 3 H2O + 4 Oxidized ferredoxin
